Operon: prpC to yloS operon
Species: Bacillus subtilis 168
Database: SubtiWiki

Genes in order:
1. prpC (BSU_15760): protein phosphatase
2. prkC (BSU_15770): protein kinase
3. cpgA (BSU_15780): GTPase
4. rpe
5. yloS (BSU_15800): thiamine pyrophosphokinase
